Organism: Drosophila melanogaster

Steps (the source gives no order):

Reaction 1: MYD88:TUB binds to TL receptor
Inputs: SPZ dimer:TL dimer:SPZ dimer [plasma membrane] + MYD88:TUB [cytosol]
Outputs: SPZ dimer:TL dimer:SPZ dimer:MYD88:TUB [plasma membrane]
Upon Spatzle (SPZ) dimer binding, leading to Toll (TL) receptor homodimerisation and activation, MYD88:TUB complex binds to the endoplasmic Toll/Interleukin-1 receptor (TIR) domain of TL receptor at the plasma membrane.
Where:
  SPZ dimer:TL dimer:SPZ dimer = complex of 2 SPZ dimer:TL
  SPZ dimer:TL = complex of SPZ dimer, TL
  SPZ dimer = complex of 2 SPZ
  MYD88:TUB = complex of MYD88, TUB
  SPZ dimer:TL dimer:SPZ dimer:MYD88:TUB = complex of 2 SPZ dimer:TL, MYD88:TUB
PMID: 14685264
Follows, from another pathway: SPZ dimer bound TL dimerises at the plasma membrane; MYD88 binds to TUB
Leads on, in another pathway, to: PLL kinase binds to TL:MYD88:TUB 'signalling complex'

Reaction 2: WEK and MYD88:TUB bind to the TL receptor
Inputs: 2 WEK [cytosol] + SPZ dimer:TL dimer:SPZ dimer [plasma membrane] + 2 MYD88:TUB [cytosol]
Outputs: SPZ dimer:TL dimer:SPZ dimer:MYD88:TUB:WEK dimer:MYD88:TUB [plasma membrane]
Spatzle (SPZ) dimer binding leads to Toll (TL) receptor homodimerisation and activation. In dorsoventral patterning in Drosophila embryos, the zinc finger containing adaptor protein Weckle, (WEK) binds to both the TL receptor cytoplasmic domain and the adaptor protein MYD88, which in complex with Tube (TUB), also binds to TL. In addition, WEK forms dimers through its N-terminal region.
Where:
  SPZ dimer:TL dimer:SPZ dimer:MYD88:TUB:WEK dimer:MYD88:TUB = complex of 2 SPZ dimer:TL, WEK dimer, 2 MYD88:TUB
  WEK dimer = complex of 2 WEK
PMID: 16782008
Follows, from another pathway: SPZ dimer bound TL dimerises at the plasma membrane; MYD88 binds to TUB
Leads on, in another pathway, to: PLL kinase binds to TL:WEK:MYD88:TUB 'signalling complex'

Members (5): Myd88, Tl, spz, tub, wek

Name of the pathway: Adaptor protein complex binds to TL receptor at the plasma membrane
Reactome R-DME-214863

Parent pathway: Formation of the trans-membrane 'signalling complex'

Spatzle (SPZ) dimer binding leads to Toll (TL) receptor homodimerisation and activation.
PMID: 15229471, 15199954